# hsa-miR-2467-5p
Organism: Homo sapiens
Identifier: MIMAT0019952

Regulation collected from pathway and interaction resources:
NFKB1 (Nuclear factor NF-kappa-B p105 subunit) induces transcription of hsa-miR-2467-5p [TransmiR; PMID 24418602]